1-methylbenz(a)anthracene
Rattus norvegicus, Comparative Toxicogenomics Database, MeSH C022032

1-methylbenz(a)anthracene results in increased expression of mRNA:
- Akr1c14, Cyp1a1, Cyp1b1 (PMID 18205319)

1-methylbenz(a)anthracene results in increased activity of protein:
- Ahr (PMID 18205319)
